Organism: Chlamydia trachomatis serovar D (strain ATCC VR-885 / DSM 19411 / UW-3/Cx)

Sub-pathway: 5-aminolevulinate from L-glutamyl-tRNA(Glu)
Step 1 of 2: Glutamyl-tRNA reductase, gene hemA (CT_662), UniProt O84669, EC 1.2.1.70
  (S)-4-amino-5-oxopentanoate + tRNA(Glu) + NADP(+) = L-glutamyl-tRNA(Glu) + NADPH + H(+) [RHEA:12344]
  Function: Catalyzes the NADPH-dependent reduction of glutamyl-tRNA(Glu) to glutamate 1-semialdehyde (GSA).
  Evidence for the pathway: by sequence model
Step 2 of 2: Glutamate-1-semialdehyde 2,1-aminomutase, gene hemL (CT_210), UniProt O84212, EC 5.4.3.8
  (S)-4-amino-5-oxopentanoate = 5-aminolevulinate [RHEA:14265]
  Cofactors: pyridoxal 5'-phosphate
  Location: Cytoplasm
  Evidence for the pathway: by sequence model

Sub-pathway: coproporphyrinogen-III from 5-aminolevulinate
Step 1 of 4: Delta-aminolevulinic acid dehydratase, gene hemB (CT_633), UniProt O84638, EC 4.2.1.24
  2 5-aminolevulinate = porphobilinogen + 2 H2O + H(+) [RHEA:24064]
Step 2 of 4: Probable porphobilinogen deaminase, gene hemC (CT_299), UniProt O84301, EC 2.5.1.61
  4 porphobilinogen + H2O = hydroxymethylbilane + 4 NH4(+) [RHEA:13185]
Step 4 of 4: Uroporphyrinogen decarboxylase, gene hemE (CT_747), UniProt O84752, EC 4.1.1.37
  uroporphyrinogen III + 4 H(+) = coproporphyrinogen III + 4 CO2 [RHEA:19865]
  Location: Cytoplasm
  Evidence for the pathway: by sequence model

Pathway: protoporphyrin-IX biosynthesis (porphyrin-containing compound metabolism) in Chlamydia trachomatis serovar D (strain ATCC VR-885 / DSM 19411 / UW-3/Cx).
